Pathway figure: Model for Grhl2 function in coordinating differentiation and morphogenesis of airway epithelium
Paper: GRHL2 coordinates regeneration of a polarized mucociliary epithelium from basal stem cells. Xia Gao, et al. J Cell Biol. 2015 Nov 9;211(3):669-682. PMC4639861, F9
Possible Homo sapiens genes, matched automatically to the figure's text: GRHL2, NOTCH3, SMAGP, ZNF750, MYB, MCIDAS, RFX2, FOXJ1

Caption: Model for Grhl2 function in coordinating differentiation and morphogenesis of airway epithelium. Krt5+ Trp63+ BCs of the pseudostratified mucociliary epithelium both self-renew and give rise to both Foxj1+ ciliated and secretory cells. This differentiation involves notch signaling and is thought to proceed via Trp63+ progenitors committed to either lineage pathway (yellow or blue nuclei; ; ; ). As progenitors and their descendants integrate into the epithelium, they acquire apical–basal polarity and apical–junctional complexes mediating barrier function. We propose that Grhl2 coordinates these changes by acting through multiple downstream effectors, including direct Grhl2 target genes indicated by asterisks.
